CLTC (Homo sapiens): relations recorded in PhosphoSitePlus

CLTC has its phosphorylation controlled by SRC [PMID 10089883, 16946300, 18180459, 19289168, 19690332, 20090780 and 4 more].